Pathway figure: Biosynthetic Pathway to NDP-l-digitoxose Encoded by Plasmid pLNBIV, Illustrating Also How Products and Intermediates May Have Influenced the Production of Structures 1-4
Paper: Mithramycin Analogues Generated by Combinatorial Biosynthesis Show Improved Bioactivity. Irfan Baig, et al. J Nat Prod. ;71(2):199-207. PMC2442402, S3
